Csgalnact1: innate immunity interactions
Curated in InnateDB. Organism: Mus musculus.

Csgalnact1 interacts with Tal1 (physical association; Csgalnact1 dna). chromatin immunoprecipitation assay, hematopoietic progenitor cell, hematopoietic cell line, PMID 19346495